Reaction: PMF (MNXM01) [side 1] + N-acetyl-alpha-D-glucosamine 1-phosphate (MNXM1105798) [side 1] = PMF (MNXM01) [side 2] + N-acetyl-alpha-D-glucosamine 1-phosphate (MNXM1105798) [side 2]
Mass and charge balanced. Transport between compartments.
Compounds:
- PMF (MNXM01; mnx:PMF), H, charge 1, SMILES [H+]
- N-acetyl-alpha-D-glucosamine 1-phosphate (MNXM1105798; chebi:57776), C8H14NO9P, charge -2, SMILES CC(=O)N[C@H]1[C@@H](OP(=O)([O-])[O-])O[C@H](CO)[C@@H](O)[C@@H]1O

The same reaction in each source database:
- ModelSEED: H+ [outside] + N-Acetyl-alpha-D-glucosamine 1-phosphate [outside] = H+ [inside] + N-Acetyl-alpha-D-glucosamine 1-phosphate [inside]

Names: TRANS-RXNAVI-26524.ce.brachyexp.N-ACETYL-D-GLUCOSAMINE-1-P_N-ACETYL-D-GLUCOSAMINE-1-P

Source identifiers: ModelSEED rxn29657
MetaNetX MNXR178940
